hercynylcysteine S-oxide lyase
KEGG ortholog K20247
Symbol: EGT2
EC: 4.4.1.36

Reactions catalysed:
* S-(Hercyn-2-yl)-L-cysteine S-oxide + Reduced acceptor <=> Ergothioneine + Pyruvate + Ammonia + Acceptor (R11023)

Pathways:
* Histidine metabolism (map00340)
* Metabolic pathways (map01100)
* Biosynthesis of secondary metabolites (map01110)

Modules:
* Ergothioneine biosynthesis, fungi, histidine => ergothioneine (M01061)

Functional classification:
* Enzymes > 4. Lyases > 4.4  Carbon-sulfur lyases > 4.4.1  Carbon-sulfur lyases (only sub-subclass identified to date) > 4.4.1.36  hercynylcysteine S-oxide lyase

Genes in model organisms:
* Schizosaccharomyces pombe (fission yeast): egt2

Cross-references:
* RN: R11023
* COG: COG0520
* GO: 1990411

References:
* Pluskal T et al. Genetic and metabolomic dissection of the ergothioneine and selenoneine biosynthetic pathway in the fission yeast, S. pombe, and construction of an overproduction system. PLoS One 9:e97774 (2014) doi:10.1371/journal.pone.0097774
